Organism: Homo sapiens
Source: PhosphoSitePlus regulatory sites

Modified sites with a known effect (1):
- T41 phosphorylation: SFENLMAtKYGPVVY | domain RGS | function: protein stabilization | PMID 20974683

Protein: RGS13 (regulator of G protein signaling 13)
Protein type: GAP; GAP, RGS
UniProt: O14921
